Compound: Pittoside A
KEGG compound C08969

## Properties
- Formula: C41H68O13
- Exact mass: 768.4660
- Mol weight: 768.97

## Classification
- Phytochemical compounds > Terpenoids > Triterpenoids (C30) > Others

## Cross-references
- CAS: 75303-44-5
- PubChem: 11161
- ChEBI: 8254
- KNApSAcK: C00003543
- NIKKAJI: J2.767.557C
